Plausible molecular mechanism of migration and osteogenic differentiation of BMSCs by Ce through Smad1/5/8 signaling pathway
Cerium promotes bone marrow stromal cells migration and osteogenic differentiation via Smad1/5/8 signaling pathway. Ying Hu, et al. Int J Clin Exp Pathol. 2014;7(8):5369-5378. PMC4152115, F5

Automatic matches of the figure's words to Homo sapiens gene names (unchecked): BMP2, SMAD5, SMAD1, RUNX2, BMPR2
